ARMH3
Organism: Homo sapiens
Identifier: Q5T2E6
Protein name: Armadillo-like helical domain-containing protein 3

Regulation collected from pathway and interaction resources:
1. AR (Androgen receptor) regulates transcription of ARMH3 [HTRIdb; PMID 20610535]
2. E2F4 (Transcription factor E2F4) regulates transcription of ARMH3 [HTRIdb; PMID 17531812]

Intercellular roles and location: intracellular, transmembrane, transmembrane predicted